One subsystem of iEcDH1_1363, a genome-scale metabolic model of Escherichia coli DH1: 1 reaction and 1 gene.
The model file names no subsystems; reactions are grouped by the subsystem or pathway that their identifiers have in BiGG, VMH, KEGG or MetaCyc, so a group may be only a fragment of its pathway.

reaction | equation | compartment | EC | gene rule | PMID
Tryptophan transaminase | 2-Oxoglutarate + L-Tryptophan <-> L-Glutamate + Indolepyruvate C11H8NO3 | cytosol | 2.6.1.27 | EcDH1_3939 | -

Subsystem: Tryptophan metabolism